Type: protein
Organism: Homo sapiens

Targets:
1. [this protein] is a component of EDVP (complex). PMID 19287380
2. [this protein] destabilizes PAIP2 by polyubiquitination. PMID 16601676
3. [this protein] destabilizes SOX2 by polyubiquitination at Lys115. PMID 30894683
4. [this protein] destabilizes TOPBP1 by polyubiquitination. PMID 11714696
5. [this protein] destabilizes MOAP1 by ubiquitination. PMID 27721409
6. [this protein] destabilizes PCK1 by ubiquitination. PMID 21726808
7. [this protein] down-regulates the quantity of RNF168 by ubiquitination. PMID 22884692

Regulator: UBR5
Identifier: O95071
Protein name: E3 ubiquitin-protein ligase UBR5